Nitrofurazone
Homo sapiens, Comparative Toxicogenomics Database, MeSH D009583

Nitrofurazone results in increased expression of mRNA:
- CXCL8, IL1B (PMID 29594315)

Nitrofurazone results in increased mutagenesis of gene:
- TP53 (PMID 15488632)

Interactions in context:
- [Nitrofurazone co-treated with lipopolysaccharide, E. coli O26-B6] results in increased expression of CXCL8 mRNA (PMID 29594315)
- [Nitrofurazone co-treated with Ionomycin co-treated with Tetradecanoylphorbol Acetate] results in increased expression of IFNG mRNA (PMID 29594315)
- [Nitrofurazone co-treated with Ionomycin co-treated with Tetradecanoylphorbol Acetate] results in decreased expression of IL2 mRNA (PMID 29594315)
- Nitrofurazone inhibits the reaction [IYD protein results in increased metabolism of Monoiodotyrosine] (PMID 33352258)

Effects on cell and tissue processes:
- Nitrofurazone results in increased cell population proliferation, in Breast, Cell Line, Tumor (PMID 15488632)
- Nitrofurazone results in increased response to oxidative stress, in HL-60 Cells (PMID 15488632)
